# Liprin-alpha
Organism: Homo sapiens
Source: UniProt family, subfamily

Members (4):
1. PPFIA1, PPFIA2, PPFIA3, PPFIA4